MNXR181377: alcohol dehydrogenase [NAD(P)+]

Reaction: (1S,6R)-isopiperitenol + NADP(+) = (S)-(-)-citronellal + NADPH
Not balanced or not checked.
Compounds:
- (1S,6R)-isopiperitenol (MNXM2038; chebi:15406), C10H16O, charge 0, SMILES C=C(C)[C@H]1CCC(C)=C[C@@H]1O
- NADP(+) (MNXM5; chebi:58349), C21H25N7O17P3, charge -3, SMILES NC(=O)C1=CC=C[N+]([C@@H]2O[C@H](COP(=O)([O-])OP(=O)([O-])OC[C@H]3O[C@@H](N4C=NC5=C4N=CN=C5N)[C@H](OP(=O)([O-])[O-])[C@@H]3O)[C@@H](O)[C@H]2O)=C1
- (S)-(-)-citronellal (MNXM6560; chebi:368), C10H18O, charge 0, SMILES CC(C)=CCC[C@H](C)CC=O
- NADPH (MNXM738702; chebi:57783), C21H26N7O17P3, charge -4, SMILES NC(=O)C1=CN([C@@H]2O[C@H](COP(=O)([O-])OP(=O)([O-])OC[C@H]3O[C@@H](N4C=NC5=C4N=CN=C5N)[C@H](OP(=O)([O-])[O-])[C@@H]3O)[C@@H](O)[C@H]2O)C=CC1
EC numbers: 1.1.1.71 (alcohol dehydrogenase [NAD(P)(+)])

The same reaction in each source database:
- ModelSEED rxn36042 (alcohol dehydrogenase [NAD(P)+]; ALCOHOL-DEHYDROGENASE-NADP+-RXN.c.metaexp.CPD-263_CPD-7986_NADP_NADPH; alcohol dehydrogenase [NAD(P)]; alcohol:NAD(P)+ oxidoreductase; aldehyde reductase (NADPH/NADH); retinal reductase): NADP + 3 H+ + (-)-trans-Isopiperitenol = NADPH + (S)-(-)-Citronellal
